MNXR188772: HMR 1332

Reaction: prostaglandin D2 (MNXM1105793) = prostaglandin J2 (MNXM7704) + H2O (WATER)
Mass and charge balanced.
Compounds:
- prostaglandin D2 (MNXM1105793; chebi:57406), C20H31O5, charge -1, SMILES CCCCC[C@H](O)/C=C/[C@H]1C(=O)C[C@H](O)[C@@H]1C/C=C\CCCC(=O)[O-]
- prostaglandin J2 (MNXM7704; chebi:133396), C20H29O4, charge -1, SMILES CCCCC[C@H](O)/C=C/[C@H]1C(=O)C=C[C@@H]1C/C=C\CCCC(=O)[O-]
- H2O (WATER; mnx:WATER), H2O, charge 0, SMILES [H]O[H]

The same reaction in each source database:
- BiGG HMR_1332 (HMR 1332): Prostaglandin D2 = H2O H2O + Prostaglandin J2
- BiGG RE2079R (RE2079): H2O H2O + Prostaglandin J2 = Prostaglandin D2
- KEGG R02801: Prostaglandin D2 <=> Prostaglandin J2 + H2O
- MetaCyc RXN-23405: prostaglandin D2 => prostaglandin J2 + H2O
- Rhea 50556: prostaglandin D2 = prostaglandin J2 + H2O
- ModelSEED rxn02019 (R02801): Prostaglandin D2 = H2O + PGJ2
